Ortholog: MFS transporter, YQGE family, putative transporter
KEGG ortholog K08222
Symbol: yqgE

Functional classification
  KEGG Orthology (KO) > Brite Hierarchies > Protein families: signaling and cellular processes > Transporters
  Transporters > Major facilitator superfamily (MFS) > Unknown transporters > Putative YqgE transporter (YqgE) family

Genes in model organisms
  Bacillus subtilis subsp. subtilis 168: yqgE

Cross-references
  COG: COG0477
  TC: 2.A.1.33
